One subsystem of iIS312, a genome-scale metabolic model of Trypanosoma cruzi Dm28c: 6 reactions and 8 genes.

1. Asparagine synthetase
   L-Aspartate + ATP C10H12N5O13P3 + Ammonia → ADP C10H12N5O10P2 + L-Asparagine + Phosphate  (cytosol)
   Genes: TCDM_01307

2. Asparaginyl-tRNA synthetase, EC 6.1.1.22
   L-Asparagine + ATP C10H12N5O13P3 + TRNA Asn C10H17O10PR2 → AMP C10H12N5O7P + L-Asparaginyl-tRNA(Asn) + Diphosphate  (cytosol)
   Genes: TCDM_04713

3. Aspartyl-tRNA synthetase, EC 6.1.1.12, 6.1.1.23
   L-Aspartate + ATP C10H12N5O13P3 + TRNA(Asp) → AMP C10H12N5O7P + L-Aspartyl-tRNA(Asp) + Diphosphate  (cytosol)
   Genes: TCDM_08491 or TCDM_09037

4. L-asparaginase (glycosome)
   L-Asparagine + H2O → L-Aspartate + Ammonium  (peroxisome/glyoxysome)
   Genes: TCDM_02896

5. Alanine racemase, EC 5.1.1.1
   L-Alanine ⇌ D-Alanine  (cytosol)
   Genes: TCDM_08452 or TCDM_08914

6. Alanyl-tRNA synthetase, EC 6.1.1.7
   L-Alanine + ATP C10H12N5O13P3 + TRNA(Ala) → L-Alanyl-tRNA(Ala) + AMP C10H12N5O7P + Diphosphate  (cytosol)
   Genes: TCDM_08637

Subsystem: *Alanine and Aspartate Metabolism